23,24-Dihydrocucurbitacin B (cpd31348) in ModelSEED biochemistry

formula C32H48O8, charge 0, mass 560.3349; SMILES CC(=O)OC(C)(C)CCC(=O)C(C)(O)[C@H]1[C@H](O)C[C@@]2(C)[C@@H]3CC=C4[C@@H](C[C@H](O)C(=O)C4(C)C)[C@]3(C)C(=O)C[C@]12C; InChIKey QZJJDOYZVRUEDY-NRNCYQGDSA-N

Synonyms: (2S,4R)-2,16beta,20-trihydroxy-9beta,10,14-trimethyl-1,11,22-trioxo-4,9-cyclo-9,10-secocholest-5-en-25-yl acetate; 25-acetoxy-2beta,16alpha,20-trihydroxy-10alpha-cucurbit-5-ene-3,11,22-trione; 2beta,16alpha,20,25-tetrahydroxy-9-methyl-19-nor-9beta,10alpha-lanost-5-ene-3,11,22-trione, 25-acetate; 2beta,16alpha,20,25-tetrahydroxy-9-methyl-3,11,22-trioxo-19-nor-9beta,10alpha-lanost-5-en-25-yl acetate; dihydrocucurbitacin B

KEGG C20787; ChEBI 62217

Formed in:
- NADH + H+ + Cucurbitacin B => NAD + 23,24-Dihydrocucurbitacin B (rxn39420)
- NADPH + H+ + Cucurbitacin B => NADP + 23,24-Dihydrocucurbitacin B (rxn39421)